Metabolic pathways potentially involved in the regulation of microcystin biosynthesis
Long-term monitoring reveals carbon–nitrogen metabolism key to microcystin production in eutrophic lakes. Lucas J. Beversdorf, et al. Front Microbiol. 2015;6:456. PMC4428211, Figure 5

Metabolic pathways potentially involved in the regulation of microcystin biosynthesis. Nitrogen metabolism and acquisition, photosynthesis/carbon regulation, and iron uptake have been previously implicated as pathways involved in microcystin expression. NtcA is a major global regulator that links them together. If there is an excess of carbon (either from nitrogen starvation or replete carbon fixation), the buildup of 2-oxoglutarate triggers ntcA to turn on nitrogen uptake systems, such as nitrate uptake (nrtA) or nitrogen fixation (hetR, dotted line pathway), and inhibit carbon fixation. Additionally, NtcA has been shown to bind to the microcystin operon at an mcyA/D transcriptional start. Other potential start sites exist in the operon for both iron and light regulation.
